creatinine amidohydrolase
KEGG ortholog K01470
EC: 3.5.2.10

Reactions catalysed
- Creatinine + H2O <=> Creatine (R01884)

Pathways
- Arginine and proline metabolism (map00330)
- Metabolic pathways (map01100)

Functional classification
- Enzymes > 3. Hydrolases > 3.5  Acting on carbon-nitrogen bonds, other than peptide bonds > 3.5.2  In cyclic amides > 3.5.2.10  creatininase

Genes in model organisms
- Synechocystis sp. PCC 6803: sll0596, slr0596

Cross-references
- COG: COG1402
- GO: 0047789

References
- Yamamoto K et al. Cloning of the creatinine amidohydrolase gene from Pseudomonas sp. PS-7. Biosci Biotechnol Biochem 59:1331-2 (1995) PMID:7670196
